# C-to-U editosome complex
Type: complex
Organism: Homo sapiens
Identifier: SIGNOR-C611
Members: A1CF, SYNCRIP, HNRNPAB, APOBEC1

Targets:
- C-to-U editosome complex (complex) up-regulates mRNA_modification (phenotype) (indirect). PMID 12881431